urate degradation to allantoin I

Organism: Arabidopsis thaliana
Source: AraCyc 15.0

Identifier: PWY-5691
Pathway class: Urate Degradation
Linked pathways: (S)-(+)-allantoin -> Allantoin Degradation
Evidence: experimental
References: PMID 20167108, 20511299

Summary:
The purine degradation pathway plays an important role in nitrogen metabolism in most organisms. The final product of de novo purine biosynthesis, IMP, is degraded through sequential enzymatic steps into urate, which contains a high level of nitrogen [PMID 11891236] (see purine nucleotides degradation I (plants)). In most organisms, including some bacteria, plants, and certain animals, urate is metabolized via a common pathway, producing the stereospecific form (S)-(+)-allantoin as the final product [PMID 16317038]. Some organisms that are not able to degrade urate include humans, apes, birds and reptiles [PMID 16462750].

It has previously been thought that allantoin is formed from urate in a single step, catalyzed by ENZRXN-14266. However, it is now established that the process involves three different enzymes [PMID 16462750]. In the first step of the pathway factor-independent urate hydroxylase catalyzes the conversion of urate to 5-hydroxyisourate. 5-hydroxyisourate is relatively unstable, and indeed decomposes in vitro to yield allantoin. However, this spontaneous reaction is unlikely to be physiologically relevant, because spontaneous decomposition yields racemic allantoin, while organisms contain mostly the (S)-(+)-allantoin enantiomer.

An enzyme that catalyzes the hydrolysis of the N1-C6 bond of 5-hydroxyisourate, forming 2-oxo-4-hydroxy-4-carboxy-5-ureidoimidazoline, has been discovered and isolated from Glycine max [PMID 10567345]. An enzyme that catalyzes the decarboxylation of 2-oxo-4-hydroxy-4-carboxy-5-ureidoimidazoline to (S)-(+)-allantoin was first discovered in mouse [PMID 16462750] and later purified from Arabidopsis thaliana[PMID 20167108, 20511299] and Bacillus subtilis [PMID 17567580].

This pathway is part of various metaboilc processes, including both degradative pathways, such as the degradation of purines to glyoxylate and urea or ammonia, and biosynthetic pathways, such as the plant biosynthesis of ureides, which is part of the mechanism used by tropical legumes to trasport the nitrogen fixed by their bacterial symbionts in the root nodules to the rest of the plant (see ureide biosynthesis).

Reactions in order:
1. urate + oxygen + H2O => 5-hydroxyisourate + hydrogen peroxide (EC 1.7.3.3; URATE-OXIDASE-RXN)
   enzyme: factor-independent urate hydroxylase, encoded by AT2G26230.1; evidence: computational
2. 5-hydroxyisourate + H2O => H+ + 2-oxo-4-hydroxy-4-carboxy-5-ureidoimidazoline (EC 3.5.2.17; 3.5.2.17-RXN)
   enzyme: hydroxyisourate hydrolase, encoded by AT5G58220.1; located in peroxisome; evidence: experimental, PMID 20167108, 20511299. Note: A purified recombinant version of this protein isolated from E.coli appears to have a specific activity of 30 units/mg for HIU hydrolysis [PMID 20511299].
3. H+ + 2-oxo-4-hydroxy-4-carboxy-5-ureidoimidazoline => (S)-(+)-allantoin + CO2 (EC 4.1.1.97; RXN-6201)
   enzyme: OHCU decarboxylase, encoded by AT5G58220.1; located in peroxisome; evidence: experimental, PMID 20167108, 20511299. Note: A purified recombinant version of this protein isolated from E.coli appears to have a specific activity of 26 units/mg for OHCU decarboxylation [PMID 20511299].

Genes (2): AT2G26230, TTL
